Reactions of EC class 1.17 outside named pathways (BKMS-react)

-  (EC 1.17): Ethylbenzene + H2O <=> 1-Phenylethanol + 2 H+
   note: natural substrates
   ids: KEGG R05495